Cytochrome b-c1 complex subunit 6, mitochondrial (gene UQCRH, UniProt P07919, HMDBP00992, locus 1p34.1); also called Complex III subunit 6, Complex III subunit VIII, Cytochrome c1 non-heme 11 kDa protein, Mitochondrial hinge protein, Ubiquinol-cytochrome c reductase complex 11 kDa protein

Organism: Homo sapiens
Location: Mitochondrion inner membrane
General function: Involved in ubiquinol-cytochrome-c reductase activity
Specific function: This is a component of the ubiquinol-cytochrome c reductase complex (complex III or cytochrome b-c1 complex), which is part of the mitochondrial respiratory chain. This protein may mediate formation of the complex between cytochromes c and c1
Domains: UCR_hinge (PF02320)

Associated metabolites:
Heme; QH2; Ubiquinone-1; Ubiquinone-2

Gene Ontology:
Function: transmembrane transporter activity; substrate-specific transmembrane transporter activity; ion transmembrane transporter activity; cation transmembrane transporter activity; inorganic cation transmembrane transporter activity; monovalent inorganic cation transmembrane transporter activity; hydrogen ion transmembrane transporter activity; ubiquinol-cytochrome-c reductase activity; transporter activity
Process: metabolic process; cellular metabolic process; mitochondrial electron transport, ubiquinol to cytochrome c; generation of precursor metabolites and energy; electron transport chain; respiratory electron transport chain

References:
PMID 14702039, PMID 15489334, PMID 16710414, PMID 19608861, PMID 17081983, PMID 2826252, PMID 7684318